Pathway figure: The regenerating islet-derived type IV signaling pathway
Paper: Significance of regenerating islet-derived type IV gene expression in gastroenterological cancers. Masakatsu Numata, et al. World J Gastroenterol. 2012 Jul 21;18(27):3502-3510. PMC3400851, F1

Caption: Schematic representation of the regenerating islet-derived type IV signaling pathway. Regenerating islet-derived type IV (RegIV) contributes to cell proliferation, inhibition of apoptosis, and carcinogenesis via protein kinase B (Akt) signaling pathway by transactivating the epidermal growth factor receptor (EGFR). The primary signaling pathway is now being investigated. MBS: Mannan-binding sites; PI3K: Phosphoinositide 3-kinase; PIP2: Phosphatidylinositol 4,5-bisphosphate; PIP3: Phosphatidylinositol 4,5-triphosphate; PDK1: Phosphoinositide-dependent kinase-1; Bcl-2: B-cell lymphoma 2.
